Reaction: 4-Hydroxy-9-fluorenone + H2O = 3,4-Dihydroxy-3,4-dihydro-9-fluorenone
Mass and charge balanced.

The same reaction in each source database:
- KEGG: 3,4-Dihydroxy-3,4-dihydro-9-fluorenone <=> 4-Hydroxy-9-fluorenone + H2O
- ModelSEED: 3,4-Dihydroxy-3,4-dihydro-9-fluorenone = H2O + 4-Hydroxy-9-fluorenone

Names: R05543

Source identifiers: KEGG R05543, ModelSEED rxn03832
MetaNetX MNXR109670
